RHEA:71967: (S)-2-hydroxyglutarate(out) + 3 Na(+)(out) = (S)-2-hydroxyglutarate(in) + 3 Na(+)(in)

Left side:
- (S)-2-hydroxyglutarate [(S)-2-hydroxyglutarate(2−)] (outside): CHEBI:16782; formula C5H6O5, charge -2; SMILES O=C([O-])CC[C@H](O)C(=O)[O-]
- 3 x Na(+) [sodium(1+)] (outside): CHEBI:29101; formula Na, charge 1; SMILES [Na+]
Right side:
- (S)-2-hydroxyglutarate [(S)-2-hydroxyglutarate(2−)] (inside): CHEBI:16782; formula C5H6O5, charge -2; SMILES O=C([O-])CC[C@H](O)C(=O)[O-]
- 3 x Na(+) [sodium(1+)] (inside): CHEBI:29101; formula Na, charge 1; SMILES [Na+]
Reaction SMILES (left to right): O=C([O-])CC[C@H](O)C(=O)[O-].[Na+].[Na+].[Na+]>>O=C([O-])CC[C@H](O)C(=O)[O-].[Na+].[Na+].[Na+]
Status: approved, transport across a membrane, chemically balanced.

Literature: PMID:18365245
